NIFK (Homo sapiens): relations recorded in PhosphoSitePlus

NIFK has its phosphorylation controlled by CDK1 [PMID 11342549, 16244663, 16565220, 18220336, 18669648, 19276368 and 17 more]; GSK3A [PMID 11342549, 16244663, 16565220, 17287340, 18669648, 19413330 and 17 more]; GSK3B [PMID 11342549, 16244663, 16565220, 17287340, 18669648, 19413330 and 17 more].